Curated chemical-gene interactions, Comparative Toxicogenomics Database
Organism: Mus musculus

The compound results in decreased activity of protein:
- Ache, Bche, Ces1c (PMID 22209767)
- Pnpla6 (PMID 22450445)

The compound binds to protein:
- Ache (PMID 23339663)

Interactions in context:
- the compound binds to and results in decreased activity of ACHE protein (PMID 38642675)
- [Sarin co-treated with the compound] results in decreased activity of ACHE protein (PMID 23692952)
- 8-Hydroxy-2-(di-n-propylamino)tetralin inhibits the reaction [[Sarin co-treated with the compound] results in increased expression of GFAP protein] (PMID 23692952)
- [Sarin co-treated with the compound] results in increased expression of GFAP protein (PMID 23692952)
- 8-Hydroxy-2-(di-n-propylamino)tetralin inhibits the reaction [[Sarin co-treated with the compound] results in increased expression of IL1B protein] (PMID 23692952)
- [Sarin co-treated with the compound] results in increased expression of IL1B protein (PMID 23692952)

Compound: 2-(2-cresyl)-4H-1-3-2-benzodioxaphosphorin-2-oxide (MeSH C000516)
